GMCL2
Organism: Homo sapiens
Identifier: Q8NEA9
Protein name: Germ cell-less protein-like 2

Regulation collected from pathway and interaction resources:
- Binding partners, no direction known: GAGE2D [IntAct, SPIKE; PMID 16189514, 25416956]; GAGE2E [HPRD, SPIKE; PMID 16189514, 17145710]; GAGE5 [HPRD, IntAct, SPIKE; PMID 16189514, 25416956]

Intercellular roles and location: intracellular